Kinetic measurements of one enzymatic reaction
Acinetobacter baumannii: flavin reductase (NADH) (EC 1.5.1.36), C1-hpah (Q6Q271). Source: A novel two-protein component flavoprotein hydroxylase (PMID 11683878).
  forward direction

Reaction: Riboflavin-5-phosphate + apo-C1_hpah <-> Enzyme-FMN complex (SABIO-RK)